# Insulin-like growth factor I deficiency
KEGG disease H02040
Category: Endocrine and metabolic disease

Insulin-like growth factor I (IGF1) deficiency due to mutations in IGF1 gene is an autosomal recessive disorder, characterized by severe prenatal and postnatal growth failure, sensorineural deafness, and mental retardation. Patients have the extremely low IGF1 circulating levels, and respond to treatment with IGF1.

[Genes]
- IGF1 (insulin like growth factor 1)

[Pathways]
- PI3K-Akt signaling pathway (hsa04151)

[Networks]
- GHRH-GH-IGF signaling (nt06324)

[Drugs]
- Mecasermin

[Classification]
- Human diseases in ICD-11 classification > 05 Endocrine, nutritional or metabolic diseases > Endocrine diseases > Disorders of the pituitary hormone system > 5A61  Hypofunction or certain other specified disorders of pituitary gland
- Pathway-based classification of diseases > Endocrine system > nt06324  GHRH-GH-IGF signaling

[Cross-references]
- ICD-11: 5A61.0
- MeSH: C563867
- OMIM: 608747

[References]
- Walenkamp MJ et al. Homozygous and heterozygous expression of a novel insulin-like growth factor-I mutation. J Clin Endocrinol Metab 90:2855-64 (2005) doi:10.1210/jc.2004-1254
- Bonapace G et al. A novel mutation in a patient with insulin-like growth factor 1 (IGF1) deficiency. J Med Genet 40:913-7 (2003) doi:10.1136/jmg.40.12.913
- Lee J and Menon RK. Molecular defects in the growth hormone-IGF axis. Indian J Pediatr 72:145-8 (2005) doi:10.1007/BF02760700
